Causal activity model. Organism: Mus musculus.

1. activity of Slco1b2 [mutant phenotype: PMID 18413659]
   is causally upstream of or within step 2 (gene expression) [mutant phenotype: PMID 18413659]

2. gene expression
   input: Slco1a4 [PMID 18413659]; Slco2b1 [PMID 18413659]
   occurs in: liver [PMID 18413659]

3. activity of Slco1b2 [mutant phenotype: PMID 18413659]
   is causally upstream of or within step 4 (pigment metabolic process) [mutant phenotype: PMID 18413659]

4. pigment metabolic process
   bilirubin

5. activity of Slco1b2 [mutant phenotype: PMID 18413659]
   is causally upstream of or within step 6 (porphyrin-containing compound metabolic process) [mutant phenotype: PMID 18413659]

6. porphyrin-containing compound metabolic process
   occurs in: liver [PMID 18413659]
   bilirubin

7. activity of Slco1b2 [mutant phenotype: PMID 18413659]
   is causally upstream of or within step 8 (xenobiotic transport) [mutant phenotype: PMID 18413659]

8. xenobiotic transport
   occurs in: liver [PMID 18413659]
   rifampin and pravastatin liver-to-plasma ratio

9. activity of Slco1b2 [mutant phenotype: PMID 18413659]
   is causally upstream of or within step 10 (xenobiotic transport) [mutant phenotype: PMID 18413659]

10. xenobiotic transport
   occurs in: plasma [PMID 18413659]
   rifampin and pravastatin liver-to-plasma ratio

Gene products: Slco1a4, Slco1b2, Slco2b1

Model: Slco1b2 mouse PMID:18413659